Automatic matches of the figure's words to Homo sapiens gene names (unchecked): NOS1, RASA1

Caption: Overlapping of the canonical pathways predicted to contribute to interaction of AUD and OUD. Interactions between predicted pathways were analysed based on overlap of the genes in the canonical pathways. Seven top pathways are highlighted: Gamma-aminobutyric Acid (GABA) Receptor Signaling, Neuroinflammation Signaling, Opioid Signaling, dopamine-DARPP32 feedback in cAMP signaling, Circadian Rhythm Signalling, nNOS Signaling in Neurons and Glutamate Receptor Signalling. The P values of the 7 pathways are labelled beside the pathway.
Paper: Bi-directional Acceleration of Alcohol Use and Opioid Use Disorder. Wenfei Huang, et al. J Drug Alcohol Res. ;2019:236084. PMC7241514, F3
Pathway figure: Overlapping of the canonical pathways predicted to contribute to interaction of AUD and OUD
